Enzyme: squalene synthase
EC 2.5.1.21
Class: Transferases > Transferring alkyl or aryl groups, other than methyl groups > Transferring alkyl or aryl groups, other than methyl groups (only sub-subclass identified to date)
Systematic name: (2E,6E)-farnesyl-diphosphate:(2E,6E)-farnesyl-diphosphate farnesyltransferase
Also called: farnesyltransferase; presqualene-diphosphate synthase; presqualene synthase; squalene synthetase; farnesyl-diphosphate farnesyltransferase; SQS

## Reaction
- 2 (2E,6E)-farnesyl diphosphate + NAD(P)H + H+ = squalene + 2 diphosphate + NAD(P)+ (overall reaction)
- (1a) 2 (2E,6E)-farnesyl diphosphate = diphosphate + presqualene diphosphate
- (1b) presqualene diphosphate + NAD(P)H + H+ = squalene + diphosphate + NAD(P)+

## Reactions in KEGG
- Presqualene diphosphate + NADPH + H+ <=> Diphosphate + Squalene + NADP+ (R02872)
- 2 trans,trans-Farnesyl diphosphate <=> Diphosphate + Presqualene diphosphate (R00702)
- 2 trans,trans-Farnesyl diphosphate + NADPH + H+ <=> Squalene + 2 Diphosphate + NADP+ (R06223)

## Substrates
- (2E,6E)-farnesyl diphosphate; NADH; NADPH; H+; presqualene diphosphate

## Products
- squalene; diphosphate; NAD+; NADP+; presqualene diphosphate

## Pathways
- Steroid biosynthesis (map00100)
- Sesquiterpenoid and triterpenoid biosynthesis (map00909)
- Metabolic pathways (map01100)
- Biosynthesis of secondary metabolites (map01110)

## Comment
- This microsomal enzyme catalyses the first committed step in the biosynthesis of sterols. The enzyme from yeast requires either Mg2+ or Mn2+ for activity. In the absence of NAD(P)H, presqualene diphosphate (PSPP) is accumulated. When NAD(P)H is present, presqualene diphosphate does not dissociate from the enzyme during the synthesis of squalene from farnesyl diphosphate (FPP) [8]. High concentrations of FPP inhibit the production of squalene but not of PSPP [8].

## Orthologs
- farnesyl-diphosphate farnesyltransferase (FDFT1, K00801): human FDFT1; budding yeast ERG9; Arabidopsis SQS1, SQS2

## History
- EC 2.5.1.21 created 1976, modified 2005, modified 2012

## References
- Kuswik-Rabiega G and Rilling HC. Squalene synthetase. Solubilization and partial purification of squalene synthetase, copurification of presqualene pyrophosphate and squalene synthetase activities. J Biol Chem 262:1505-9 (1987) PMID:3805037
- Ericsson J et al. Isoprenoid biosynthesis in rat liver peroxisomes. Characterization of cis-prenyltransferase and squalene synthetase. J Biol Chem 267:18708-14 (1992) PMID:1527001
- Tansey TR and Shechter I. Structure and regulation of mammalian squalene synthase. Biochim Biophys Acta 1529:49-62 (2000) PMID:11111077
- LoGrasso PV et al. Overexpression, purification, and kinetic characterization of a carboxyl-terminal-truncated yeast squalene synthetase. Arch Biochem Biophys 307:193-9 (1993) PMID:8239656
- Shechter I et al. Solubilization, purification, and characterization of a truncated form of rat hepatic squalene synthetase. J Biol Chem 267:8628-35 (1992) PMID:1569107
- Agnew WS and Popjak G. Squalene synthetase. Stoichiometry and kinetics of presqualene pyrophosphate and squalene synthesis by yeast microsomes. J Biol Chem 253:4566-73 (1978) PMID:26684
- Pandit J et al. Crystal structure of human squalene synthase. A key enzyme in cholesterol biosynthesis. J Biol Chem 275:30610-7 (2000) PMID:10896663
- Radisky ES and Poulter CD. Squalene synthase: steady-state, pre-steady-state, and isotope-trapping studies. Biochemistry 39:1748-60 (2000) PMID:10677224
